Pralsetinib hydrate (JAN)
KEGG drug D12354

Properties
- Formula: C27H32FN9O2. H2O
- Exact mass: 551.2769
- Mol weight: 551.62

Efficacy
- Antineoplastic, Tyrosine kinase inhibitor

Targets
- RET* [HSA_VAR:5979v1]

Pathways of the targets
- Pathways in cancer (hsa05200)
- Central carbon metabolism in cancer (hsa05230)

Class
- Antineoplastic
- DG01918  Tyrosine kinase inhibitor

Classification
- Anatomical Therapeutic Chemical (ATC) classification > L ANTINEOPLASTIC AND IMMUNOMODULATING AGENTS > L01 ANTINEOPLASTIC AGENTS > L01E PROTEIN KINASE INHIBITORS > L01EX Other protein kinase inhibitors > L01EX23 Pralsetinib
- Drug groups > Antineoplastic > DG01918  Tyrosine kinase inhibitor > DG03223  Pralsetinib
- Target-based classification of drugs > Protein kinases > Receptor tyrosine kinases (RTK) > RET family > RET* [HSA_VAR:5979v1]

Comment
- ATC code: L01EX23
- Chemical structure group: DG03223
- Product (DG03223): D11712<US>

Cross-references
- CAS: 2548068-68-2
- PubChem: 497620767
